Pathway figure: Enrichment analysis for pathway map ontologies revealed significant biological processes associated with the most promising targets commonly deregulated in mouse and human ALS
Paper: Selection and Prioritization of Candidate Drug Targets for Amyotrophic Lateral Sclerosis Through a Meta-Analysis Approach. Giovanna Morello, et al. J Mol Neurosci. 2017;61(4):563-580. PMC5359376, F5
Candidate Homo sapiens genes, from OCR of the figure and alias matching: ELL, FGF1, EGF
Candidate Mus musculus genes, from OCR of the figure and alias matching: Pat, Ell, El1, Fgf1, Egf

Caption: Enrichment analysis for pathway map ontologies revealed significant biological processes associated with the most promising targets commonly deregulated in mouse and human ALS. a Representation of the top 10 most significantly enriched (P value <0.05) canonical pathway maps associated with the most promising target genes commonly differentially expressed in end-stage SOD1G93A mice and SALS patients when compared with their corresponding controls. A histogram of statistical significance (−log P value) is shown: the list is arranged in descending order with the most significant pathways at the top. The analysis was performed using the MetaCore™ pathway analysis suite. Detailed information about pathway map enrichment analysis is described in Supplementary Table . b Interaction pathway map representing the 12 most promising targets deregulated in the same direction in both end-stage SOD1G93A mice and at least one of the two subgroups of SALS patients, together with their corresponding pharmacological modulators. The map was created using the MetaCore Pathway Map Creator tool (GeneGo). Gene expression values are presented on the map as “thermometer-like” figures (red for upregulated, blue downregulated with thermometer height relative to fold change) with SALS1 patients data represented as thermometer no. 1, SALS2 patient no. 2, and 120-day old SOD1G93A mice no. 3. Pathway objects and links are described separately in the Supplementary Fig.
